Organism: Medicago sativa (Alfalfa)

Member: Probable cinnamyl alcohol dehydrogenase, gene CAD2, UniProt P31656, EC 1.1.1.195
  (E)-cinnamaldehyde + NADPH + H(+) => (E)-cinnamyl alcohol + NADP(+) [RHEA:10392]
  (E)-coniferaldehyde + NADPH + H(+) => (E)-coniferol + NADP(+) [RHEA:22444]
  (E)-sinapaldehyde + NADPH + H(+) => (E)-sinapyl alcohol + NADP(+) [RHEA:45704]
  (E)-4-coumaraldehyde + NADPH + H(+) => (E)-4-coumaroyl alcohol + NADP(+) [RHEA:45724]
  (E)-caffeyl aldehyde + NADPH + H(+) => (E)-caffeyl alcohol + NADP(+) [RHEA:45728]
  Cofactors: Zn(2+)
  Function: This protein catalyzes the final step in a branch of phenylpropanoid synthesis specific for production of lignin monomers. It acts on coniferyl-, sinapyl-, 4-coumaryl- and cinnamyl-alcohol.
  Evidence for the pathway: by similarity
Member: Caffeoyl-CoA O-methyltransferase, gene CCOMT, UniProt Q40313, EC 2.1.1.104
  (E)-caffeoyl-CoA + S-adenosyl-L-methionine = (E)-feruloyl-CoA + S-adenosyl-L-homocysteine + H(+) [RHEA:16925]
  Cofactors: Ca(2+), Mg(2+), Zn(2+)
  Function: Methylates caffeoyl-CoA to feruloyl-CoA and 5-hydroxyferuloyl-CoA to sinapoyl-CoA. Plays a role in the synthesis of feruloylated polysaccharides. Involved in the reinforcement of the plant cell wall. Also involved in the responding to wounding or pathogen challenge by the increased formation of cell wall-bound ferulic acid polymers.
Member: Caffeic acid 3-O-methyltransferase, UniProt P28002, EC 2.1.1.68
  (E)-caffeate + S-adenosyl-L-methionine => (E)-ferulate + S-adenosyl-L-homocysteine + H(+) [RHEA:20225] PMID:1898010
  (E)-5-hydroxyferulate + S-adenosyl-L-methionine => (E)-sinapate + S-adenosyl-L-homocysteine + H(+) [RHEA:60952] PMID:1898010
  Function: Catalyzes the conversion of caffeic acid to ferulic acid and of 5-hydroxyferulic acid to sinapic acid (Probable) (PubMed:1898010). The resulting products may subsequently be converted to the corresponding alcohols that are incorporated into lignins (Probable) (PubMed:1898010).
  Evidence for the pathway: curator inference

Pathway: phenylpropanoid biosynthesis (aromatic compound metabolism) in Medicago sativa (Alfalfa).
